# Zur regulon

Organism: Proteus mirabilis HI4320
Source: RegPrecise 3
Regulator type: Transcription factor
Regulation mode: repressor
Size: 9 genes in 5 operons
Method: comparative genomics reconstruction; positions are relative to the first gene's start codon

Regulated operons:
- znuC-znuB. Site: GAAATGTTATATTATAACGTTTC at -47 (score 6.7). Genes: znuC (PMI1151): high-affinity zinc ABC transporter, ATP-binding protein; znuB (PMI1150): high-affinity zinc ABC transporter, membrane component.
- znuA. Site: GAAACGTTATAATATAACATTTC at -50 (score 6.7). Genes: znuA (PMI1152): high-affinity zinc ABC transporter, substrate-binding protein.
- rpmE2-zinT. Site: ATATTGTTATATTATAACATTAC at -38 (score 6.5). Genes: rpmE2 (PMI3379): 50S ribosomal protein L31 paralog; zinT (PMI3380): zinc-binding protein.
- ECA3248-ECA3247. Site: GTGATGTTATATTATAACAAAAT at -42 (score 6.1). Genes: ECA3248 (PMI1519): ABC-type uncharacterized transport system, periplasmic component; ECA3247 (PMI1518): ABC-type uncharacterized transport system, permease component.
- omr2-omr3. Site: GATATGTTATAACATAACAAAAA at -23 (score 5.8). Genes: omr2 (PMI2619): predicted zinc-related TonB-dependent outer membrane transporter; omr3 (PMI2618): predicted zinc-related TonB-dependent outer membrane transporter.

Biological process: Zinc homeostasis
Effector: Zinc ion, (Zn2+)
Regulator family: FUR
Regulator locus tag: PMI2748
Regulog: Zur - Enterobacteriales
